# Phosphonate ABC transporter complex
Organism: Escherichia coli
Complex Portal accession: CPX-4382
Also called: PhnCDE complex
Assembly: Heteropentamer

High affinity phosphonate (phosphorus-containing organic molecules in which the P atom is linked directly to C in a stable chemical bond) transporter. Member of the ATP-binding cassette (ABC) superfamily of transporters, prokaryote-type (PK-type) subfamily. Also has the ability to take up phosphate in the absence of canonical phosphate-transport systems. E. coli K-12 laboratory strains do not express the PhnE permease, due to the presence of an 8 bp insertion in phnE, and consequently are unable to take up phosphonates. This cryptic mutation readily reverts and most E.coli strains carry a functional phnE gene.

Properties: ATP-binding cassette (ABC) transporters are integral membrane proteins that actively transport molecules across the lipid membrane against a concentration gradient, using the energy derived from the hydrolysis of ATP. ABC transporters are composed of two transmembrane domains (TMDs) which are the integral membrane proteins and two nucleotide binding domain (NBDs) proteins associated with the TMDs on one side of the membrane. The TMDs form the transport channel and consist of several membrane-spanning alpha-helices. The NBDs bind and hydrolyse ATP. ATP binding induces conformational changes in the NBDs, forcing them into closer contact and forming the characteristic nucleotide sandwich dimer. This then causes a conformational change in the TMDs which results in the opening of the transport channel. The PK-type ABC transporters are importers that require additional periplasmic binding proteins to recruit substrates from the extracellular space and deliver them to the core transporter. Typically each component in PK-type ABC transporters is a separate protein, arising from an individual gene in an operon coding for the complete transporter.

Gene Ontology: organic phosphonate transport (GO:0015716); ATPase-coupled organic phosphonate transmembrane transporter activity (GO:0015416); ATP-binding cassette (ABC) transporter complex, substrate-binding subunit-containing (GO:0055052); ATP binding (GO:0005524); ATPase-coupled transmembrane transporter activity (GO:0042626); membrane (GO:0016020)

Components:
UniProt EBI-25775445, 2 copies
UniProt EBI-25775462, 2 copies
UniProt EBI-63466264, 1 copy

Ligands: Phosphonate (CHEBI:33462)
EC: 7.3.2.2
Rhea reactions: RHEA:18065
Evidence: biological system reconstruction evidence based on inference from background scientific knowledge used in manual assertion (ECO:0005547)
References: PMID 18634750, PMID 1840580